Pathway: heme O biosynthesis
Organism: Burkholderia mallei (strain NCTC 10247)

Class: Porphyrin-containing compound metabolism

Sub-pathway: heme O from protoheme
Step 1 of 1: Protoheme IX farnesyltransferase, gene ctaB (BMA10247_2859), UniProt A3MQ44, EC 2.5.1.141
  heme b + (2E,6E)-farnesyl diphosphate + H2O = Fe(II)-heme o + diphosphate [RHEA:28070]
  Location: Cell inner membrane; Multi-pass membrane protein
  Evidence for the pathway: by sequence model
